ADP,ATP carrier protein 3 (AAC3, YBR085W, UniProt P18238); also called ADP/ATP translocase 3, Adenine nucleotide translocator 3, ANT 3

Organism: Saccharomyces cerevisiae S288C
Location: Mitochondrion inner membrane; Multi-pass membrane protein
General function: Involved in transporter activity
Specific function: Catalyzes the exchange of ADP and ATP across the mitochondrial inner membrane

Metabolites
Adenosine triphosphate; hydron; ADP

Gene Ontology
Component: organelle membrane; organelle inner membrane; mitochondrial inner membrane; cell part; membrane
Function: binding; transporter activity
Process: transmembrane transport; establishment of localization; transport

References
PMID 2165073, PMID 7813418, PMID 14562106